A drug

Properties:
Formula: C29H38FN3O3
Exact mass: 495.2897
Mol weight: 495.63

Efficacy:
Vasodilator, Calcium channel blocker

Targets:
CACNA1-T
CACNA1-L

Pathways of the targets:
MAPK signaling pathway (hsa04010)
Calcium signaling pathway (hsa04020)
Cardiac muscle contraction (hsa04260)
Adrenergic signaling in cardiomyocytes (hsa04261)
Vascular smooth muscle contraction (hsa04270)

Interactions:
CYP inhibition: CYP3A, CYP1A2, CYP2D6

Class:
Cardiovascular agent
DG01575  Calcium channel blocker
DG01573  Calcium channel T type blocker
Metabolizing enzyme inhibitor
DG01634  CYP1A2 inhibitor
DG01645  CYP2D6 inhibitor
DG02852  CYP3A/CYP3A4 inhibitor

The drug described above: Mibefradil (INN)
KEGG drug D08217

Classification:
Anatomical Therapeutic Chemical (ATC) classification > C CARDIOVASCULAR SYSTEM > C08 CALCIUM CHANNEL BLOCKERS > C08C SELECTIVE CALCIUM CHANNEL BLOCKERS WITH MAINLY VASCULAR EFFECTS > C08CX Other selective calcium channel blockers with mainly vascular effects > C08CX01 Mibefradil
Drug groups > Cardiovascular agent > DG01575  Calcium channel blocker > DG01573  Calcium channel T type blocker > DG00328  Mibefradil
Drug groups > Metabolizing enzyme inhibitor > DG01634  CYP1A2 inhibitor > DG00328  Mibefradil
Drug groups > Metabolizing enzyme inhibitor > DG01645  CYP2D6 inhibitor > DG00328  Mibefradil
Drug groups > Metabolizing enzyme inhibitor > DG02852  CYP3A/CYP3A4 inhibitor > DG00328  Mibefradil
Target-based classification of drugs > Ion channels > Voltage-gated ion channels > Calcium channels > CACNA1-T
Target-based classification of drugs > Ion channels > Voltage-gated ion channels > Calcium channels > CACNA1-L
Drug metabolizing enzymes and transporters [br08309.html] > Drug metabolizing enzymes

Comment:
Same as: C07222
ATC code: C08CX01
Chemical structure group: DG00328

Cross-references:
CAS: 116644-53-2
PubChem: 96024905
PDB-CCD: MWV[PDBj]
LigandBox: D08217
NIKKAJI: J281.718G
